MNXR187221: reaction in the MetaNetX namespace

Reaction: phylloquinone + Reduced flavin + O2 = omega-Hydroxyphylloquinone + Flavin + H2O
Not balanced or not checked.

The same reaction in each source database:
- ModelSEED rxn47018: O2 + Vitamin K1 + Reduced flavin = H2O + H+ + Flavin + omega-Hydroxyphylloquinone
